Pathway figure: Regulation of Wnt signaling in Xenopus CNC
Paper: Mechanism of Xenopus cranial neural crest cell migration. Dominique Alfandari, et al. Cell Adh Migr. 2010 Oct-Dec;4(4):553-560. PMC3011268, F2
Possible Homo sapiens genes, matched automatically to the figure's text: PTK7, WNT11, TRIO, C6

Caption: Regulation of Wnt signaling in Xenopus CNC. Wnt signaling is involved in the induction and specification of the CNC via the canonical pathway mediated by Wnt-11, Fz-7 and Dsh, stabilizing β-catenin to promote Lef/TCF-dependent gene transcription. Alternatively, Dsh stabilizes p120-Cat to promote expression of these same genes, including Wnt-11; thus, providing a positive feedback loop. Cadherin-11 binds to both β-catenin and p120-catenin maintaining a membrane bound pool. In addition, Cadherin-11 binds to the (GEF)-Trio and activates small GTPases of the Rho family to promote cell protrusion. Fz-7 and Dsh can complex with both PTK-7 and Synd-4 to mediate either the activation of RhoA and Rac or the inhibition of Rac, respectively. In the CNC, Pescadillo expression depends on the presence of Wnt-4 and Fz-3. Knockdown of Pescadillo increases apoptosis and decreases cell proliferation and cell migration. Apoptosis and cell proliferation defects can be rescued by knocking down p53.
